alpha-maltotriose (cpd39810) in ModelSEED biochemistry

formula C18H32O16, charge 0; SMILES OC[C@H]1O[C@H](O[C@H]2[C@H](O)[C@@H](O)[C@@H](O[C@H]3[C@H](O)[C@@H](O)[C@@H](O)O[C@@H]3CO)O[C@@H]2CO)[C@H](O)[C@@H](O)[C@@H]1O; InChIKey FYGDTMLNYKFZSV-PXXRMHSHSA-N

Synonyms: MALTOTRIOSE; alpha-D-Glcp-(1->4)-alpha-D-Glcp-(1->4)-alpha-D-Glcp; alpha-D-glucopyranosyl-(1->4)-alpha-D-glucopyranosyl-(1->4)-alpha-D-glucopyranose

ChEBI 27931

Formed in:
- Phosphate + alpha-maltotetraose <=> Glucose-1-phosphate + alpha-maltotriose (rxn49907)
Consumed in:
- Maltose + alpha-maltotriose <=> beta-D-Glucose + alpha-maltotetraose (rxn49896)